Organism: Escherichia coli str. K-12 substr. MG1655
Source: Abasy Atlas
Method: natural decomposition of the regulatory network into locally independent modules

Genes:
- b4408
- b4457
- luxS: S-ribosylhomocysteine lyase
- uvrY: UvrY transcriptional regulator

Regulatory module: Module M56.41: L-methionine biosynthetic process from S-adenosylmethionine
Enriched processes: L-methionine biosynthetic process from S-adenosylmethionine (GO:0019284, q = 1.5e-02)
